Pathway figure: Development of degradable magnesium-based metal implants and their function in promoting bone metabolism (A review)
Paper: Development of degradable magnesium-based metal implants and their function in promoting bone metabolism (A review). Zhengming Shan, et al. J Orthop Translat. 2022 Sep;36:184-193. PMC9552026, F8
Text mining of the figure suggests these Homo sapiens genes: MUC7, MCOLN1, TNFSF11, NFATC1, BTF3P11, TNFRSF11B, TNFRSF11A, NFKB1

Caption: The mechanism of Mg ions affecting osteoblast functions via the OPG-RANK-RANKL signaling pathway summarized from published work [,, , ].
